SLC2A4 (solute carrier family 2 member 4)
Homo sapiens, OmniPath curated transcription factor targets

Targets, with the resources that list them (1):
- PPARGC1B (PPARG coactivator 1 beta): KEGG
